teasterone:brassinosteroid C3-oxidoreductase
KEGG reaction R07444

Equation:
Teasterone <=> 3-Dehydroteasterone

Compounds:
  Teasterone (C15791, C28H48O4)
  3-Dehydroteasterone (C15792, C28H46O4)

Substrate-product pairs:
  Teasterone / 3-Dehydroteasterone (RC00144)

Pathways:
  Brassinosteroid biosynthesis (map00905)
  Metabolic pathways (map01100)
  Biosynthesis of secondary metabolites (map01110)

Enzymes:
  (EC 1.14.-.-)

Orthologs:
  steroid 3-oxidase (CYP90D2, D2, K09589)
